Steps of a mouse lipid pathway (LIPID MAPS):

Start: Arachidonic acid [5Z,8Z,11Z,14Z-eicosatetraenoic acid] (C20H32O2), LMFA01030001, formed by Pla2g5, Pla2g6, Pla2g4a, Pla2g4b
1. Arachidonic acid => PGG2 [9S,11R-epidioxy-15S-hydroperoxy-5Z,13E-prostadienoic acid] (C20H32O6), LMFA03010009; enzyme: Ptgs1, Ptgs2
2. PGG2 => PGH2 [9S,11R-epidioxy-15S-hydroxy-5Z,13E-prostadienoic acid] (C20H32O5), LMFA03010010; enzyme: Ptgs1, Ptgs2
3. PGH2 => PGD2 [9S,15S-dihydroxy-11-oxo-5Z,13E-prostadienoic acid] (C20H32O5), LMFA03010004
4. PGD2 => PGJ2 [11-oxo-15S-hydroxy-5Z,9,13E-prostatrienoic acid] (C20H30O4), LMFA03010019
5. PGJ2 => 15-deoxy-δ-12,14-PGJ2 [11-oxo-5Z,9,12E,14E-prostatetraenoic acid] (C20H28O3), LMFA03010021

This is PGJ2 Biosynthesis.